Pathway: (R)-pantothenate biosynthesis
Organism: Pseudomonas entomophila (strain DSM 28517 / CCUG 61470 / CECT 7985 / L48)

Class: Cofactor biosynthesis

Sub-pathway: (R)-pantoate from 3-methyl-2-oxobutanoate
Step 1 of 2: 3-methyl-2-oxobutanoate hydroxymethyltransferase 1, gene panB1 (PSEEN2896), UniProt Q1I9K4, EC 2.1.2.11
  (6R)-5,10-methylene-5,6,7,8-tetrahydrofolate + 3-methyl-2-oxobutanoate + H2O = 2-dehydropantoate + (6S)-5,6,7,8-tetrahydrofolate [RHEA:11824]
  Cofactors: Mg(2+)
  Location: Cytoplasm
  Evidence for the pathway: by sequence model
Step 1 of 2: 3-methyl-2-oxobutanoate hydroxymethyltransferase 2, gene panB2 (PSEEN4735), UniProt Q1I4P2, EC 2.1.2.11
  (6R)-5,10-methylene-5,6,7,8-tetrahydrofolate + 3-methyl-2-oxobutanoate + H2O = 2-dehydropantoate + (6S)-5,6,7,8-tetrahydrofolate [RHEA:11824]
  Cofactors: Mg(2+)
  Location: Cytoplasm
  Evidence for the pathway: by sequence model

Sub-pathway: (R)-pantothenate from (R)-pantoate and beta-alanine
Step 1 of 1: Pantothenate synthetase, gene panC (PSEEN4736), UniProt Q1I4P1, EC 6.3.2.1
  (R)-pantoate + beta-alanine + ATP = (R)-pantothenate + AMP + diphosphate + H(+) [RHEA:10912]
  Location: Cytoplasm
  Evidence for the pathway: by sequence model
